MNXR203348: reaction in the MetaNetX namespace

Reaction: 3-nitropropanoate + CO2 = 2-nitrobutanedioate + H(+)
Mass and charge balanced.
Compounds:
- 3-nitropropanoate (MNXM1364455; chebi:59899), C3H4NO4, charge -1, SMILES O=C([O-])CC[N+](=O)[O-]
- CO2 (MNXM13; chebi:16526), CO2, charge 0, SMILES O=C=O
- 2-nitrobutanedioate (MNXM1373033; chebi:180682), C4H3NO6, charge -2, SMILES O=C([O-])C[C@@H](C(=O)[O-])[N+](=O)[O-]
- H(+) (MNXM1; mnx:PROTON), H, charge 1, SMILES [H+]

The same reaction in each source database:
- Rhea 81391: 2-nitrobutanedioate + H(+) = 3-nitropropanoate + CO2
